microRNA: hsa-miR-6795-3p
Species: Homo sapiens
Database: miRTarBase
Content: experimentally tested microRNA to target interactions; genes are those of the organism named

Weak evidence from HITS-CLIP, PMID 19536157 (19):
ANP32A, ASPA, CACNB1, CHD4, FAM107A, GDF6, KCNJ10, NCS1, PPP1R3F, RRM2, SACK1F, THRA, TXNL1, UBD, UTP4, WDR76, ZHX3, ZNF24, ZNF35

Weak evidence from HITS-CLIP, PMID 23313552 (1):
MAST3

Weak evidence from HITS-CLIP, PMID 23824327 (43):
- ABL2 (ABL proto-oncogene 2, non-receptor tyrosine kinase)
- ACTN2 (actinin alpha 2)
- ATP1A2 (ATPase Na+/K+ transporting subunit alpha 2)
- BLOC1S5 (biogenesis of lysosomal organelles complex 1 subunit 5)
- CTNNA3 (catenin alpha 3)
- CYBB (cytochrome b-245 beta chain)
- EID2 (EP300 interacting inhibitor of differentiation 2)
- FAM9B (family with sequence similarity 9 member B)
- FBXL18 (F-box and leucine rich repeat protein 18)
- GAPDHP44 (glyceraldehyde 3 phosphate dehydrogenase pseudogene 44)
- GBX2 (gastrulation brain homeobox 2)
- GPHA2 (glycoprotein hormone subunit alpha 2)
- GPR55 (G protein-coupled receptor 55)
- GRIN2B (glutamate ionotropic receptor NMDA type subunit 2B)
- HOXB6 (homeobox B6)
- KIF26B (kinesin family member 26B)
- MYO10 (myosin X)
- NFE2L1 (NFE2 like bZIP transcription factor 1)
- NIPA1 (NIPA magnesium transporter 1)
- NOTCH2NLA (notch 2 N-terminal like A)
- PADI2 (peptidyl arginine deiminase 2)
- RANBP2 (RAN binding protein 2)
- SETD5 (SET domain containing 5)
- SHB (SH2 domain containing adaptor protein B)
- SHISA6 (shisa family member 6)
- SIX6 (SIX homeobox 6)
- SMARCE1 (SWI/SNF related BAF chromatin remodeling complex subunit E1)
- SYT2 (synaptotagmin 2)
- SYT7 (synaptotagmin 7)
- TIPE2 (TNF alpha induced protein 8 like 2)
- TMEM45B (transmembrane protein 45B)
- TNFAIP3 (TNF alpha induced protein 3)
- TPD52L3 (TPD52 like 3)
- TRAFD1 (TRAF-type zinc finger domain containing 1)
- TRIM44 (TRIM family member 44)
- TRIM63 (tripartite motif containing 63)
- UNC13D (unc-13 homolog D)
- URM1 (ubiquitin related modifier 1)
- VDR (vitamin D receptor)
- WDR3 (WD repeat domain 3)
- ZBTB40 (zinc finger and BTB domain containing 40)
- ZFP1 (ZFP1 zinc finger protein)
- ZNF286A (zinc finger protein 286A)

Weak evidence from HITS-CLIP, PMID 28735896 (1):
NKX6-3

Weak evidence from PAR-CLIP, PMID 20371350 (1):
- BBS10 (Bardet-Biedl syndrome 10)

Weak evidence from PAR-CLIP, PMID 21572407 (1):
DCAF7

Weak evidence from PAR-CLIP, PMID 22012620 (5):
ZNF704, TNFRSF10D, LINC03122, CNBP, ANKRD65

Weak evidence from PAR-CLIP, PMID 22100165 (2):
- HOXA1 (homeobox A1)
- PNKD (PNKD metallo-beta-lactamase domain containing)

Weak evidence from PAR-CLIP, PMID 22291592 (1):
- TPT1 (tumor protein, translationally-controlled 1)

Weak evidence from PAR-CLIP, PMID 23446348 (6):
BRIX1, MFN2, MIDN, NSFL1C, RDX, TMEM151B

Weak evidence from PAR-CLIP, PMID 23592263 (8):
HCN2 MED16 P3H1 PEDS1 PEDS1-UBE2V1 PER3 TGFBR1 UBE2V1

Weak evidence from PAR-CLIP, PMID 26701625 (8):
- BBC3 (BCL2 binding component 3)
- DOHH (deoxyhypusine hydroxylase)
- NFIC (nuclear factor I C)
- POTEG (POTE ankyrin domain family member G)
- POTEM (POTE ankyrin domain family member M)
- QTMAN (queuosine-tRNA mannosyltransferase)
- SEPTIN9 (septin 9)
- TXNRD3 (thioredoxin reductase 3)
